One subsystem of iAM_Pf480, a genome-scale metabolic model of Plasmodium falciparum 3D7: 7 reactions.
The model file names no subsystems; reactions are grouped by the subsystem or pathway that their identifiers have in BiGG, VMH, KEGG or MetaCyc, so a group may be only a fragment of its pathway.

Boundary reactions, cytosol, both ways: Tetrahydrobiopterin-4a-carbinolamine; 6,7-Dihydrobiopterin; Tetrahydrobiopterin; Nitric oxide; L-Citrulline; 1-deoxy-D-xylulose 5-phosphate.

Boundary reactions, chloroplast, both ways: Acetyl-CoA.

Subsystem: Intracellular source/sink